# (3R)-3-hydroxydecanoyl-[acyl-carrier-protein] hydro-lyase
KEGG reaction R04535

Equation:
(3R)-3-Hydroxydecanoyl-[acyl-carrier protein] <=> trans-Dec-2-enoyl-[acp] + H2O

Compounds:
  H2O (C00001, H2O)
  (3R)-3-Hydroxydecanoyl-[acyl-carrier protein] (C04619, C10H19O2SR)
  trans-Dec-2-enoyl-[acp] (C05754, C10H17OSR)

Substrate-product pairs:
  (3R)-3-Hydroxydecanoyl-[acyl-carrier protein] / trans-Dec-2-enoyl-[acp] (RC01095)

Pathways:
  Fatty acid biosynthesis (map00061)
  Metabolic pathways (map01100)
  Fatty acid metabolism (map01212)

Modules:
  Fatty acid biosynthesis, elongation (M00083)

Enzymes:
  fatty-acid synthase system (EC 2.3.1.85)
  fatty-acyl-CoA synthase system (EC 2.3.1.86)
  3-hydroxyacyl-[acyl-carrier-protein] dehydratase (EC 4.2.1.59)
  (EC 2.3.1.-)
  (EC 4.2.1.-)

Orthologs:
  fatty acid synthase, animal type (FASN, K00665): human FASN
  fatty acid synthase subunit beta, fungi type (FAS1, K00668): budding yeast FAS1
  3-hydroxyacyl-[acyl-carrier protein] dehydratase / trans-2-decenoyl-[acyl-carrier protein] isomerase (fabA, K01716): E. coli fabA
  3-hydroxyacyl-[acyl-carrier-protein] dehydratase (fabZ, K02372): Arabidopsis AT2G22230, AT5G10160; E. coli fabZ
  fatty acid synthase, bacteria type (fas, K11533)
  UDP-3-O-[3-hydroxymyristoyl] N-acetylglucosamine deacetylase / 3-hydroxyacyl-[acyl-carrier-protein] dehydratase (lpxC-fabZ, K16363)
  3-hydroxyacyl-thioester dehydratase, animal type (HTD2, K22540): human HTD2
  3-hydroxyacyl-thioester dehydratase, fungi type (HTD2, K22541): budding yeast HTD2

Cross-references:
  RHEA: 41863

References:
  Kastaniotis AJ et al. Mitochondrial fatty acid synthesis, fatty acids and mitochondrial physiology. Biochim Biophys Acta Mol Cell Biol Lipids 1862:39-48 (2017) PMID:27553474
